Pathway figure: Gut microbiome and immune gene pleiotropy along the gut-brain axis in schizophrenia
Paper: Deciphering microbiome and neuroactive immune gene interactions in schizophrenia. Emily G. Severance, et al. Neurobiol Dis. :S0969-9961(18)30747-2. PMC6531366, F1
Text mining of the figure suggests these Homo sapiens genes: C1QB, C1QA, CD79A

Caption: The gut microbiome and immune gene pleiotropy along the gut-brain axis in schizophrenia. The proposed model illustrates an overview of microbial dysbioses leading to systemic inflammation and permeabilized blood-gut and blood-brain barriers in HLA-susceptible individuals. As resident microbes translocate into circulation, the immune response, as initiated by the complement pathway, is activated. With access to the brain, gut-derived molecules can enter, signaling astrocytes (orange) and microglia (green) to respond to invaders. Subsequent complement expression in the vicinity of neurons (purple) may render susceptible synapses to inappropriate pruning.
